Brain insulin-degrading enzyme (IDE), inhibition
Key event 2448, AOP-Wiki

Level of organisation: Molecular
Downstream events: Brain amyloid-beta (Aβ) accumulation, increased

Part of:
- Inhibition of brain insulin-degrading enzyme (IDE) leads to cognitive decline (adult) (AOP 652, as molecular initiating event)